Reaction catalysed:
- The recombinant enzyme hydrolyzes proteins (serum albumin, collagen) and synthetic substrates (Z-Phe-Arg-NHMec > Z-Leu-Arg-NHMec > Z-Val-Arg-NHMec)

Swiss-Prot proteins (2 in 2 organisms):
- Bos taurus (Bovine): CTSV (Q5E998)
- Homo sapiens (Human): CTSV (O60911)

This is EC 3.4.22.43, cathepsin V.
Other names: cathepsin L2; cathepsin U
Class: Hydrolases (EC 3.-.-.-) > Acting on peptide bonds (peptidases) (EC 3.4.-.-) > Cysteine endopeptidases (EC 3.4.22.-)
Comments:
- Maximally active at pH 5.7 and unstable at neutral pH.
- Compound E-64, leupeptin and chicken cystatin are inhibitors.
- Belongs to peptidase family C1.
